A lipid-related gene of Drosophila melanogaster (LIPID MAPS Proteome Database).

Similarity: Contains 2 SH3 domains. {ECO:0000256 RuleBase:RU003338}.
Similarity: Contains FCH domain. {ECO:0000256 SAAS:SAAS00126025}.
GO function: phospholipid binding (ISM)
GO process: negative regulation of synaptic growth at neuromuscular junction (IMP); neuromuscular synaptic transmission (IMP); receptor recycling (IGI); regulation of actin filament polymerization (IDA); regulation of BMP signaling pathway (IMP); regulation of synaptic growth at neuromuscular junction (IMP); regulation of Wnt signaling pathway (IMP)
GO component: cytoplasm (IDA); neuromuscular junction (IDA); recycling endosome (IDA)
Domains: FCH domain; SH3_domain

The entry described above is nwk, nervous wreck (Drosophila melanogaster).